DDX54 (DEAD-box helicase 54)
Homo sapiens, CollecTRI2

Regulator class: transcription cofactor
Content: signed links from curated resources and from text mining of abstracts (ExTRI2); counts in brackets are statements of an increase or a decrease

Activated targets (15):
- AIF1 (allograft inflammatory factor 1): ExTRI2; PMID 37377223
- CXADR (CXADR cell adhesion molecule): ExTRI2; PMID 22910411
- CYP2B6 (cytochrome P450 family 2 subfamily B member 6): ExTRI2; PMID 22910411
- IL1B (interleukin 1 beta): ExTRI2; PMID 37377223
- IL6 (interleukin 6): ExTRI2; PMID 37377223
- MBP (myelin basic protein): ExTRI2 (2 up, 0 down); PMID 23239230, 37720086
- MYD88 (MYD88 innate immune signal transduction adaptor): ExTRI2 (3 up, 0 down); PMID 37377223
- NFAT5 (nuclear factor of activated T cells 5): ExTRI2 (2 up, 0 down); PMID 36122568
- NLRP3 (NLR family pyrin domain containing 3): ExTRI2; PMID 37377223
- NR1I3 (nuclear receptor subfamily 1 group I member 3): ExTRI2 (2 up, 0 down); PMID 22910411, 25721668
- NUCKS1 (nuclear casein kinase and cyclin dependent kinase substrate 1): ExTRI2; PMID 35592388
- PBX3 (PBX homeobox 3): ExTRI2 (2 up, 0 down); PMID 32712782
- TNF (tumor necrosis factor): ExTRI2; PMID 37377223
- UGT1A1 (UDP glucuronosyltransferase family 1 member A1): ExTRI2; PMID 22910411
- USP3 (ubiquitin specific peptidase 3): ExTRI2; PMID 35739527

Repressed targets (1):
- SIK2 (salt inducible kinase 2): ExTRI2 (1 up, 1 down); PMID 34353336
